MNXR131427: gibberellin-44 dioxygenase

Reaction: glutarate + CO2 + Procollagen trans-4-hydroxy-L-proline = 2-oxoadipate + O2 + Procollagen L-proline
Not balanced or not checked.
EC numbers: 1.14.11.12 (gibberellin-44 dioxygenase)

The same reaction in each source database:
- SABIO-RK 12655: O2 + 2-Oxoadipate + Procollagen L-proline = CO2 + Glutarate + Procollagen trans-4-hydroxy-L-proline
